Cra regulon (part 2 of 2)
Escherichia coli K-12 MG1655, RegulonDB 14.5

"Catabolite repressor activator," Cra, which was initially named "Fructose repressor," "FruR," is a dual transcriptional regulator that plays a pleiotropic role to modulate the direction of carbon flow through the different metabolic pathways of energy metabolism, but independently of the CRP regulator . For this reason the Cra regulator is implicated in the expression of a large number of operons that encode enzymes which comprise central pathways of carbon metabolism. Cra acts as an activator of genes encoding gluconeogenic , Krebs cycle , and glyoxylate shunt enzymes, and the negative effect on genes encoding Entner-Doudoroff pathway and glycolytic enzymes .

Encoded by: cra
Also called: Shl; FruC; FruR; Cra
Active forms: DNA-binding transcriptional dual regulator Cra, Cra-β-D-fructofuranose 1-phosphate
Effectors that activate it: β-D-fructofuranose 1-phosphate
Regulator type: transcription factor
Targets: 133 genes (49 activated, 60 repressed, 24 both)
Site symmetry: inverted-repeat
Sequences: binding site in capitals, flanks in lower case

Regulated transcription units and genes:
- mpl (promoter mplp, sigma38): mpl, UDP-N-acetylmuramate—L-alanyl-γ-D-glutamyl-meso-2,6-diaminoheptanedioate ligase
    repressor, site tgttgcgctcAGGTGAATCGCGCCAGCAaattacggat at -36.5 from the transcription start; strong evidence (automated inference based on similarity to consensus sequences; high-throughput genomic selex-chip evidence; chip-exo evidence used in manual assertion; gene expression analysis; high-throughput rna-seq evidence). PMID 21115656, 29394395
- pdhR-aceEF-lpdA (promoter pdhRp2, sigma38): pdhR, DNA-binding transcriptional dual regulator PdhR; aceE, pyruvate dehydrogenase E1 component; aceF, pyruvate dehydrogenase E2 subunit; lpd, lipoamide dehydrogenase
    repressor, site caaaattggtAAGTGAATCGGTTCAATTcggattttta at -185.5 from the transcription start; strong evidence (automated inference based on similarity to consensus sequences; high-throughput genomic selex-chip evidence; high-throughput chip-exo evidence; gene expression analysis; high-throughput rna-seq evidence; high-throughput dna affinity purification (dap) sequencing). PMID 18648770, 21115656, 29394395, 34824476
- pfkA (promoter pfkAp, sigma38): pfkA, 6-phosphofructokinase 1
    repressor, site atttggcctgACCTGAATCAATTCAGCAggaagtgatt at -35.5 from the transcription start; confirmed evidence (a person inferred or reviewed a computer inference of sequence function based on similarity to a consensus sequence.; high-throughput chip-exo evidence; binding of purified proteins; high-throughput rna-seq evidence; high-throughput dna affinity purification (dap) sequencing; high-throughput genomic selex-chip evidence). PMID 29394395, 8858581, 34824476, 21115656
- csgDEFG (promoter csgDp3, sigma38): csgD, DNA-binding transcriptional dual regulator CsgD; csgE, curli assembly component CsgE; csgF, curli assembly component CsgF; csgG, curli secretion channel
    activator, site catttaagaaATTAAATCATTTCAACTTggttgttaac at -563.5 from the transcription start; strong evidence (automated inference based on similarity to consensus sequences; binding of purified proteins; gene expression analysis). PMID 21559929
    activator, site tgtggagaaaAAACAAGAACGTTTTACAtgacgaaagg at -227.5 from the transcription start; confirmed evidence (automated inference based on similarity to consensus sequences; binding of purified proteins; site mutation; gene expression analysis). PMID 21559929
    activator, site cgaaaggactACACCGAAATATTTTTTAtatgcattat at -196.5 from the transcription start; confirmed evidence (automated inference based on similarity to consensus sequences; binding of purified proteins; site mutation; gene expression analysis). PMID 21559929
    activator, site tacccatttaGGGCTGATTTATTACTACacacagcagt at 46.5 from the transcription start; confirmed evidence (automated inference based on similarity to consensus sequences; binding of purified proteins; site mutation; gene expression analysis). PMID 21559929
- gapA (promoter gapAp, sigma38): gapA, glyceraldehyde-3-phosphate dehydrogenase A
    repressor, site ggaataagttGCTGAATCGTTTTTTCaaccgttgat at -725.5 from the transcription start; confirmed evidence (a person inferred or reviewed a computer inference of sequence function based on similarity to a consensus sequence.; binding of purified proteins; chip-exo evidence used in manual assertion; gene expression analysis; high-throughput dna affinity purification (dap) sequencing; high-throughput genomic selex-chip evidence). PMID 16115199, 34824476, 21115656, 29394395
    repressor, site ttgtcgcaatGATTGACACGATTCCGCTtgacgctgcg at -43.5 from the transcription start; confirmed evidence (binding of purified proteins; chip-exo evidence used in manual assertion; automated inference based on similarity to consensus sequences; gene expression analysis; high-throughput rna-seq evidence; high-throughput genomic selex-chip evidence). PMID 16115199, 29394395, 21115656
- epd-pgk-fbaA (promoter epdp2, sigma38): epd, D-erythrose-4-phosphate dehydrogenase; pgk, phosphoglycerate kinase; fbaA, fructose-bisphosphate aldolase class II
    repressor, site cgcttatcctAGCTGAAGCGTTTCAGTCgattaaatgt at 3.5 from the transcription start; confirmed evidence (chip-exo evidence used in manual assertion; a person inferred or reviewed a computer inference of sequence function based on similarity to a consensus sequence.; binding of purified proteins; site mutation; high-throughput rna-seq evidence; gene expression analysis; high-throughput dna affinity purification (dap) sequencing; high-throughput genomic selex-chip evidence). PMID 29394395, 8577250, 34824476, 21115656
- nrdHIEF: nrdH, glutaredoxin-like protein NrdH; nrdI, dimanganese-tyrosyl radical cofactor maintenance flavodoxin NrdI; nrdE, ribonucleoside-diphosphate reductase 2 subunit α; nrdF, ribonucleoside-diphosphate reductase 2 subunit β
    repressor; weak evidence (high-throughput chip-exo evidence; high-throughput rna-seq evidence). PMID 29394395
- ppsR: ppsR, phosphoenolpyruvate synthetase regulatory protein
    activator; weak evidence (high-throughput chip-exo evidence; high-throughput rna-seq evidence). PMID 29394395
- raiA: raiA, ribosome-associated inhibitor A
    activator; weak evidence (high-throughput chip-exo evidence; high-throughput rna-seq evidence). PMID 29394395
- ychE: ychE, MarC family putative inner membrane protein YchE
    repressor; weak evidence (high-throughput chip-exo evidence; high-throughput rna-seq evidence). PMID 29394395
- fumD: fumD, fumarase D
    repressor; weak evidence (high-throughput chip-exo evidence; high-throughput rna-seq evidence). PMID 29394395
- yeaC: yeaC, DUF1315 domain-containing protein YeaC
    activator, site atcaacggttGAAAAAACGATTCAGCaacttattcc at -35.5 from the first gene; confirmed evidence (a person inferred or reviewed a computer inference of sequence function based on similarity to a consensus sequence.; binding of purified proteins; chip-exo evidence used in manual assertion; high-throughput rna-seq evidence; high-throughput dna affinity purification (dap) sequencing; high-throughput genomic selex-chip evidence). PMID 29394395, 34824476, 21115656, 16115199
- tmaR: tmaR, pole-localizer protein
    activator, site tcatcttgctGCTGCTTCGATTCAGCaaggataaag at -137.5 from the first gene; strong evidence (a person inferred or reviewed a computer inference of sequence function based on similarity to a consensus sequence.; chip-exo evidence used in manual assertion; high-throughput rna-seq evidence; high-throughput dna affinity purification (dap) sequencing; high-throughput genomic selex-chip evidence). PMID 29394395, 34824476, 21115656
- treBC: treB, trehalose-specific PTS enzyme IIBC component; treC, trehalose-6-phosphate hydrolase
    activator, site atcttcgctgCGTTTCGGGAACGTTCCCGTTTTTAAAtttttccgcg at -71.0 from the first gene; weak evidence (high-throughput chip-exo evidence; high-throughput rna-seq evidence). PMID 29394395
- yhfXW-php-yhfUTS: yhfX, putative PLP-binding protein YhfX; yhfW, putative mutase YhfW; php, putative hydrolase; yhfU, DUF2620 domain-containing protein YhfU; yhfT, uncharacterized protein YhfT; yhfS, putative aminotransferase YhfS
    repressor, site cgtcgcacaaCCTAAATATTCAAAAAAATGAATATTTAATTcaaggaacag at -41.0 from the first gene; weak evidence (high-throughput chip-exo evidence; high-throughput rna-seq evidence). PMID 29394395
- ssuEADCB: ssuE, NADPH-dependent FMN reductase; ssuA, aliphatic sulfonate ABC transporter periplasmic binding protein; ssuD, FMNH2-dependent alkanesulfonate monooxygenase; ssuC, aliphatic sulfonate ABC transporter membrane subunit; ssuB, aliphatic sulfonate ABC transporter ATP binding subunit
    repressor; weak evidence (high-throughput chip-exo evidence; high-throughput rna-seq evidence). PMID 29394395
- nikABCDER: nikA, Ni(2+) ABC transporter periplasmic binding protein; nikB, Ni(2+) ABC transporter membrane subunit NikB; nikC, Ni(2+) ABC transporter membrane subunit NikC; nikD, Ni(2+) ABC transporter ATP binding subunit NikD; nikE, Ni(2+) ABC transporter ATP binding subunit NikE; nikR, DNA-binding transcriptional repressor NikR
    activator; weak evidence (high-throughput chip-exo evidence; high-throughput rna-seq evidence). PMID 29394395
- nuoABCEFGHIJKLMN: nuoA, NADH:quinone oxidoreductase subunit A; nuoB, NADH:quinone oxidoreductase subunit B; nuoC, NADH:quinone oxidoreductase subunit CD; nuoE, NADH:quinone oxidoreductase subunit E; nuoF, NADH:quinone oxidoreductase subunit F; nuoG, NADH:quinone oxidoreductase subunit G; nuoH, NADH:quinone oxidoreductase subunit H; nuoI, NADH:quinone oxidoreductase subunit I; nuoJ, NADH:quinone oxidoreductase subunit J; nuoK, NADH:quinone oxidoreductase subunit K; nuoL, NADH:quinone oxidoreductase subunit L; nuoM, NADH:quinone oxidoreductase subunit M; nuoN, NADH:quinone oxidoreductase subunit N
    activator, site ctgtcaaaatAGACCCGTATTTTTTCCATTGCTTCACAACGGACACGattcaacaac at -293.0 from the first gene; strong evidence (high-throughput chip-exo evidence; high-throughput rna-seq evidence; high-throughput genomic selex-chip evidence). PMID 29394395, 21115656
- acnB: acnB, AcnB
    activator when bound to β-D-fructofuranose 1-phosphate; weak evidence (chip-exo evidence used in manual assertion; high-throughput rna-seq evidence). PMID 29394395
- cyoABCDE: cyoA, cytochrome bo3 subunit 2; cyoB, cytochrome bo3 subunit 1; cyoC, cytochrome bo3 subunit 3; cyoD, cytochrome bo3 subunit 4; cyoE, heme O synthase
    activator; weak evidence (chip-exo evidence used in manual assertion; high-throughput rna-seq evidence). PMID 29394395
- fbp: fbp, fructose-1,6-bisphosphatase 1
    activator, site atccgtaattTGCTGGCGCGATTCACCTgagcgcaaca at -83.0 from the first gene; strong evidence (chip-exo evidence used in manual assertion; high-throughput rna-seq evidence; high-throughput genomic selex-chip evidence). PMID 29394395, 21115656
- glk (promoter glkp4, sigma70): glk, glucokinase
    activator, site ctgcaattggTGCTGAAACGATAAAGTAattgtgtgac at -91.5 from the transcription start; strong evidence (automated inference based on similarity to consensus sequences; chip-exo evidence used in manual assertion; a person inferred or reviewed a computer inference of sequence function based on similarity to a consensus sequence.; gene expression analysis; high-throughput rna-seq evidence; high-throughput dna affinity purification (dap) sequencing; high-throughput genomic selex-chip evidence). PMID 21115656, 29394395, 9023215, 34824476
    repressor, site ctgcaattggTGCTGAAACGATAAAGTAattgtgtgac at -91.5 from the transcription start; strong evidence (automated inference based on similarity to consensus sequences; chip-exo evidence used in manual assertion; a person inferred or reviewed a computer inference of sequence function based on similarity to a consensus sequence.; gene expression analysis; high-throughput rna-seq evidence; high-throughput dna affinity purification (dap) sequencing; high-throughput genomic selex-chip evidence). PMID 21115656, 29394395, 9023215, 34824476
- hisGDCBHAFI: hisG, ATP phosphoribosyltransferase; hisD, histidinal/histidinol dehydrogenase; hisC, histidinol-phosphate aminotransferase; hisB, imidazoleglycerol-phosphate dehydratase / histidinol-phosphatase; hisH, imidazole glycerol phosphate synthase subunit HisH; hisA, 1-(5-phosphoribosyl)-5-[(5-phosphoribosylamino)methylideneamino]imidazole-4-carboxamide isomerase; hisF, imidazole glycerol phosphate synthase subunit HisF; hisI, putative bifunctional phosphoribosyl-AMP cyclohydrolase/phosphoribosyl-ATP pyrophosphatase
    activator; weak evidence (chip-exo evidence used in manual assertion; high-throughput rna-seq evidence). PMID 29394395
    repressor when bound to β-D-fructofuranose 1-phosphate; weak evidence (chip-exo evidence used in manual assertion; high-throughput rna-seq evidence). PMID 29394395
- manXYZ: manX, mannose-specific PTS enzyme IIAB component; manY, mannose-specific PTS enzyme IIC component; manZ, mannose-specific PTS enzyme IID component
    activator when bound to β-D-fructofuranose 1-phosphate; weak evidence (chip-exo evidence used in manual assertion; high-throughput rna-seq evidence). PMID 29394395
- mdtA: mdtA, multidrug efflux pump membrane fusion protein MdtA
    activator; weak evidence (chip-exo evidence used in manual assertion; high-throughput rna-seq evidence). PMID 29394395
- metE: metE, cobalamin-independent homocysteine transmethylase
    activator; weak evidence (chip-exo evidence used in manual assertion; high-throughput rna-seq evidence). PMID 29394395
- msrB: msrB, methionine sulfoxide reductase B
    activator when bound to β-D-fructofuranose 1-phosphate; weak evidence (chip-exo evidence used in manual assertion; high-throughput rna-seq evidence). PMID 29394395
- mtlADR: mtlA, mannitol-specific PTS enzyme IICBA component; mtlD, mannitol-1-phosphate 5-dehydrogenase; mtlR, transcriptional repressor MtlR
    activator when bound to β-D-fructofuranose 1-phosphate; weak evidence (chip-exo evidence used in manual assertion; high-throughput rna-seq evidence). PMID 29394395
- nirBDC-cysG (promoter nirBp, sigma70): nirB, nitrite reductase (NADH) large subunit; nirD, nitrite reductase (NADH) small subunit; nirC, nitrite transporter NirC; cysG, siroheme synthase
    repressor, site taagcggggtTGCTGAATCGTTAAGGTAggcggtaata at -15.5 from the transcription start; strong evidence (chip-exo evidence used in manual assertion; a person inferred or reviewed a computer inference of sequence function based on similarity to a consensus sequence.; binding of cellular extracts; high-throughput rna-seq evidence; gene expression analysis; high-throughput dna affinity purification (dap) sequencing). PMID 15225315, 29394395, 9382703, 34824476
- aceBAK (promoter aceBp, sigma70): aceB, malate synthase A; aceA, isocitrate lyase; aceK, isocitrate dehydrogenase kinase/phosphatase
    activator, site tgatagtcgaTCGTTAAGCGATTCAGCAccttacctca at -166.5 from the transcription start; confirmed evidence (chip-exo evidence used in manual assertion; binding of purified proteins; site mutation; gene expression analysis; high-throughput rna-seq evidence; high-throughput dna affinity purification (dap) sequencing). PMID 21718532, 29394395, 8230205, 34824476, 8195118
- pck (promoter pckp, sigma70): pck, phosphoenolpyruvate carboxykinase (ATP)
    activator, site aaagttagcgTGGTGAATCGATACTTTAccggttgaat at -139.5 from the transcription start; confirmed evidence (a person inferred or reviewed a computer inference of sequence function based on similarity to a consensus sequence.; binding of purified proteins; site mutation; gene expression analysis). PMID 8577250
- pfkA (promoter pfkAp2, sigma70): pfkA, 6-phosphofructokinase 1
    repressor, site atttggcctgACCTGAATCAATTCAGCAggaagtgatt at -35.5 from the transcription start; confirmed evidence (a person inferred or reviewed a computer inference of sequence function based on similarity to a consensus sequence.; high-throughput chip-exo evidence; binding of purified proteins; high-throughput rna-seq evidence; high-throughput dna affinity purification (dap) sequencing; high-throughput genomic selex-chip evidence). PMID 29394395, 8858581, 34824476, 21115656
- adhE (promoter adhEp1, sigma70): adhE, fused acetaldehyde-CoA dehydrogenase and Fe-dependent alcohol dehydrogenasealdehyde/alcohol dehydrogenase AdhE
    repressor, site gaaaagcgatGCTGAAAGGTGTCAGCtttgcaaaaa at 36.5 from the transcription start; confirmed evidence (site mutation; inferred computationally without human oversight; chip-exo evidence used in manual assertion; binding of cellular extracts; gene expression analysis; high-throughput dna affinity purification (dap) sequencing; high-throughput genomic selex-chip evidence). PMID 12083772, 18648770, 29394395, 9371462, 34824476, 21115656
- acnA (promoter acnAp2, sigma70): acnA, aconitate hydratase 1
    activator; weak evidence (gene expression analysis). PMID 9421904
- acnB (promoter acnBp1, sigma70): acnB, AcnB
    repressor; weak evidence (gene expression analysis). PMID 9421904
- ptsHI-crr (promoter ptsHp2, sigma70): ptsH, phosphocarrier protein HPr; ptsI, PTS enzyme I; crr, Enzyme IIAGlc
    activator, site gaaaagccaaAGCTGAATCGATTTTATGatttggttca at -48.5 from the transcription start; confirmed evidence (automated inference based on similarity to consensus sequences; a person inferred or reviewed a computer inference of sequence function based on similarity to a consensus sequence.; high-throughput chip-exo evidence; binding of purified proteins; gene expression analysis; high-throughput rna-seq evidence; high-throughput dna affinity purification (dap) sequencing; high-throughput genomic selex-chip evidence). PMID 21115656, 29394395, 34824476, 7852310
- ptsHI-crr (promoter ptsHp1): ptsH, phosphocarrier protein HPr; ptsI, PTS enzyme I; crr, Enzyme IIAGlc
    repressor, site gaaaagccaaAGCTGAATCGATTTTATGatttggttca at -55.5 from the transcription start; confirmed evidence (automated inference based on similarity to consensus sequences; a person inferred or reviewed a computer inference of sequence function based on similarity to a consensus sequence.; high-throughput chip-exo evidence; binding of purified proteins; gene expression analysis; high-throughput dna affinity purification (dap) sequencing; high-throughput genomic selex-chip evidence). PMID 21115656, 34824476, 29394395, 7852310
- icd (promoter icdAp2, sigma70): icd, isocitrate dehydrogenase
    activator, site gaacgttgcgAGCTGAATCGCTTAACCTggtgatttct at -76.5 from the transcription start; strong evidence (binding of purified proteins; high-throughput genomic selex-chip evidence). PMID 9922253, 21115656
- pykF (promoter pykFp, sigma70): pykF, pyruvate kinase 1
    repressor, site gccaattgacTCTTGAATGGTTTCAGCActttggactg at 18.5 from the transcription start; confirmed evidence (a person inferred or reviewed a computer inference of sequence function based on similarity to a consensus sequence.; high-throughput chip-exo evidence; binding of cellular extracts; site mutation; high-throughput rna-seq evidence; high-throughput dna affinity purification (dap) sequencing). PMID 29394395, 8550429, 34824476
- ppsA (promoter ppsAp, sigma70): ppsA, phosphoenolpyruvate synthetase
    activator, site aaatatatttGCTTGAACGATTCACCgtttttttca at -45.5 from the transcription start; confirmed evidence (inferred computationally without human oversight; automated inference based on similarity to consensus sequences; high-throughput chip-exo evidence; binding of purified proteins; gene expression analysis; high-throughput rna-seq evidence; high-throughput genomic selex-chip evidence). PMID 18648770, 21115656, 21718532, 29394395, 8230205
- hypF (promoter hypFp2, sigma70): hypF, carbamoyl--[HypE] ligase
    repressor, site ctggagaattTGATGAACCGTTTCATCAttgctgacgc at -84.5 from the transcription start; confirmed evidence (a person inferred or reviewed a computer inference of sequence function based on similarity to a consensus sequence.; binding of purified proteins; gene expression analysis; high-throughput genomic selex-chip evidence). PMID 16115199, 21115656
- epd-pgk-fbaA (promoter epdp, sigma70): epd, D-erythrose-4-phosphate dehydrogenase; pgk, phosphoglycerate kinase; fbaA, fructose-bisphosphate aldolase class II
    repressor, site cgcttatcctAGCTGAAGCGTTTCAGTCgattaaatgt at 3.5 from the transcription start; confirmed evidence (chip-exo evidence used in manual assertion; a person inferred or reviewed a computer inference of sequence function based on similarity to a consensus sequence.; binding of purified proteins; site mutation; high-throughput rna-seq evidence; gene expression analysis; high-throughput dna affinity purification (dap) sequencing; high-throughput genomic selex-chip evidence). PMID 29394395, 8577250, 34824476, 21115656
- mtlADR (promoter mtlAp, sigma70): mtlA, mannitol-specific PTS enzyme IICBA component; mtlD, mannitol-1-phosphate 5-dehydrogenase; mtlR, transcriptional repressor MtlR
    repressor, site gtcgactggaCAGTTAACCGATTCAGTGccagatttcg at -22.5 from the transcription start; strong evidence (binding of purified proteins; gene expression analysis; high-throughput genomic selex-chip evidence). PMID 8577250, 21115656
- edd-eda (promoter eddp, sigma70): edd, phosphogluconate dehydratase; eda, KHG/KDPG aldolase
    repressor, site ttattacactGACTGAAACGTTTTTGCCctatgagctc at 4.5 from the transcription start; confirmed evidence (a person inferred or reviewed a computer inference of sequence function based on similarity to a consensus sequence.; binding of purified proteins; site mutation; gene expression analysis; high-throughput dna affinity purification (dap) sequencing; high-throughput genomic selex-chip evidence). PMID 8577250, 34824476, 21115656
